Formate dehydrogenase

Functional roles, each with the reactions it catalyses.

Formate dehydrogenase N alpha subunit (EC 1.2.1.2)
  rxn00371: NAD + Formate <=> NADH + CO2
  rxn10114: Formate [inside] + 3 H+ [inside] + Ubiquinone-8 [inside] => CO2 [inside] + 2 H+ [outside] + Ubiquinol-8 [inside]
Formate dehydrogenase N beta subunit (EC 1.2.1.2)
  rxn00371: NAD + Formate <=> NADH + CO2
  rxn10114: Formate [inside] + 3 H+ [inside] + Ubiquinone-8 [inside] => CO2 [inside] + 2 H+ [outside] + Ubiquinol-8 [inside]
Formate dehydrogenase N gamma subunit (EC 1.2.1.2)
  rxn00371: NAD + Formate <=> NADH + CO2
  rxn10114: Formate [inside] + 3 H+ [inside] + Ubiquinone-8 [inside] => CO2 [inside] + 2 H+ [outside] + Ubiquinol-8 [inside]
Formate dehydrogenase O alpha subunit (EC 1.2.1.2)
  rxn00371: NAD + Formate <=> NADH + CO2
  rxn10114: Formate [inside] + 3 H+ [inside] + Ubiquinone-8 [inside] => CO2 [inside] + 2 H+ [outside] + Ubiquinol-8 [inside]
Formate dehydrogenase O beta subunit (EC 1.2.1.2)
  rxn00371: NAD + Formate <=> NADH + CO2
  rxn10114: Formate [inside] + 3 H+ [inside] + Ubiquinone-8 [inside] => CO2 [inside] + 2 H+ [outside] + Ubiquinol-8 [inside]
Formate dehydrogenase O gamma subunit (EC 1.2.1.2)
  rxn00371: NAD + Formate <=> NADH + CO2
  rxn10114: Formate [inside] + 3 H+ [inside] + Ubiquinone-8 [inside] => CO2 [inside] + 2 H+ [outside] + Ubiquinol-8 [inside]
Formate dehydrogenase H (EC 1.2.1.2)
  rxn10114: Formate [inside] + 3 H+ [inside] + Ubiquinone-8 [inside] => CO2 [inside] + 2 H+ [outside] + Ubiquinol-8 [inside]

Class: Respiration > Electron donating reactions